Aldehyde dehydrogenase-like protein yneI (yneI, b1525, UniProt P76149)

Organism: Escherichia coli K-12 MG1655
EC: 1.2.1.16
General function: Involved in oxidoreductase activity
Specific function: Specific function unknown

Reactions:
Succinic acid semialdehyde + NAD(P)(+) + Water => Succinic acid + NAD(P)H

Metabolites:
Hydrogen ion; NAD; NADH; NADP; NADPH; Succinic acid; Succinic acid semialdehyde; Water

Gene Ontology:
Function: catalytic activity; oxidoreductase activity
Process: metabolic process; oxidation reduction

References:
PMID 9097039, PMID 9278503, PMID 16738553